Possible Homo sapiens genes, matched automatically to the figure's text: TNF, HMGB1, NFKB1, TNFSF11, BTF3P11, TNFRSF11B

Caption: Effects of HMGB1-mediated RAGE and TLR4 pathways on osteoblasts and osteoclasts. Extracellular HMGB1 binds to RAGE and has pro-inflammatory cytokine properties, activating the downstream signaling pathway NF-κB and promoting the production of inflammatory factors IL-6, IL-1β, and TNF-α. Inflammatory factors further amplify HMGB1 expression, forming a loop that promotes osteoclast differentiation and maturation. Extracellular HMGB1 binds to TLR4, activating the downstream signaling pathway NF-κB to act on osteoblasts. Through RANK/RANKL, NF-κB expression is further promoted. (RAGE, receptor for AGEs; HMGB-1, high-mobility group protein B1; TLR-4, Toll-like receptor 4; OPG, osteoprotegerin)
Paper: Effects of the glucagon-like peptide-1 receptor agonist PEG-Loxe on diabetic osteoporosis: A mechanistic study. Lizhi Zhang, et al. Mol Metab. 2026 Jul;109(NA). PMC13276415, F5
Pathway figure: HMGB1-mediated RAGE and TLR4 pathways on osteoblasts and osteoclasts
